Polycythemia vera
KEGG disease H00012
Category: Cancer

Polycythemia vera (PV) is a clonal myeloproliferative disease characterized by an erythroid dominant trilineage proliferation of hematopoietic precursor cells. PV belongs to the family of chronic myeloproliferative disorders (MPD), which includes hematological diseases that share clinical and biological similarities, such as a hematopoietic stem cell origin: PV, essential thrombocythemia (ET), primary myelofibrosis (PMF), chronic myeloid leukemia (CML), some types of hypereosinophilic syndrome (HES), systemic mast cell disease (SMD) and other rare disorders. Recently, a specific point mutation in the Janus kinase 2 (JAK2) gene was described in a majority of PV patients and thus constitutes a sensitive diagnostic marker for the disease.

Genes
  (PV) JAK2 (Janus kinase 2)

Networks
  Efferocytosis (nt06535)

Drugs
  Ruxolitinib phosphate
  Ropeginterferon alfa-2b
  Sodium phosphate P 32

Classification
  Human diseases in ICD-11 classification > 02 Neoplasms > Neoplasms of haematopoietic or lymphoid tissues > Myeloproliferative neoplasms > 2A20  Non mast cell myeloproliferative neoplasms
  Pathway-based classification of diseases > Cellular processes > nt06535  Efferocytosis

Cross-references
  ICD-11: 2A20.4
  MeSH: D011087
  OMIM: 263300

References
  Cao M et al. Polycythemia vera: new clinicopathologic perspectives. Arch Pathol Lab Med 130:1126-32 (2006) doi:10.1043/1543-2165(2006)130[1126:PV]2.0.CO;2
  Chen G and Prchal JT. Polycythemia vera and its molecular basis: an update. Best Pract Res Clin Haematol 19:387-97 (2006) doi:10.1016/j.beha.2005.07.003
  Delhommeau F et al. Oncogenic mechanisms in myeloproliferative disorders. Cell Mol Life Sci 63:2939-53 (2006) doi:10.1007/s00018-006-6272-7
  Baxter EJ et al. Acquired mutation of the tyrosine kinase JAK2 in human myeloproliferative disorders. Lancet 365:1054-61 (2005) PMID:15781101 [JAK2]
